MNXR206176: reaction in the MetaNetX namespace

Reaction: Etravarine Monohydroxylated (M1, M2, M3) (MNXM1560691) [side 1] = Etravarine Monohydroxylated (M1, M2, M3) (MNXM1560691) [side 2]
Mass and charge balanced. Transport between compartments.
Compounds:
- Etravarine Monohydroxylated (M1, M2, M3) (MNXM1560691; vmhM:oh_etr), C20H15BrN6O2, charge 0, SMILES CC1=CC(C#N)=CC(CO)=C1OC1=NC(NC2=CC=C(C#N)C=C2)=NC(N)=C1Br

The same reaction in each source database:
- VMH OH_ETRte: Etravarine Monohydroxylated (M1, M2, M3) [cytosol] => Etravarine Monohydroxylated (M1, M2, M3) [extracellular]
- VMH OH_ETRtepp: Etravarine Monohydroxylated (M1, M2, M3) [cytosol] => Etravarine Monohydroxylated (M1, M2, M3) [periplasm]
- VMH OH_ETRtex: Etravarine Monohydroxylated (M1, M2, M3) [extracellular] => Etravarine Monohydroxylated (M1, M2, M3) [periplasm]
